4-hydroxyphenylacetaldehyde synthase
Rhea reaction RHEA:55528

Enzyme classification: EC 4.1.1.108, 4-hydroxyphenylacetaldehyde synthase
Equation: L-tyrosine + O2 + H2O + H(+) = (4-hydroxyphenyl)acetaldehyde + H2O2 + NH4(+) + CO2
Left side:
- L-tyrosine [L-tyrosine zwitterion]: CHEBI:58315; formula C9H11NO3, charge 0; SMILES [NH3+][C@@H](Cc1ccc(O)cc1)C(=O)[O-]
- O2 [dioxygen]: CHEBI:15379; formula O2, charge 0; SMILES O=O
- H2O [water]: CHEBI:15377; formula H2O, charge 0; SMILES O
- H(+) [hydron]: CHEBI:15378; formula H, charge 1; SMILES [H+]
Right side:
- (4-hydroxyphenyl)acetaldehyde: CHEBI:15621; formula C8H8O2, charge 0; SMILES O=CCc1ccc(O)cc1
- H2O2 [hydrogen peroxide]: CHEBI:16240; formula H2O2, charge 0; SMILES OO
- NH4(+) [ammonium]: CHEBI:28938; formula H4N, charge 1; SMILES [NH4+]
- CO2 [carbon dioxide]: CHEBI:16526; formula CO2, charge 0; SMILES O=C=O
Reaction SMILES (left to right): [NH3+][C@@H](CC1=CC=C(O)C=C1)C(=O)[O-].O=O.[H]O[H].[H+]>>[H]C(=O)CC1=CC=C(O)C=C1.[H]OO[H].[H][N+]([H])([H])[H].O=C=O
Status: approved, chemically balanced.
Cross-references: MetaCyc RXN-19274; KEGG R11917

Enzymes curated in Swiss-Prot (2 proteins, 2 organisms):
- Petroselinum crispum (Parsley) (Petroselinum hortense): AAS, 4-hydroxyphenylacetaldehyde synthase (Q06086; physiological direction left-to-right; experimental; PMID:22266321, PMID:23204519, PMID:31682615)
- Rhodiola rosea (Roseroot) (Sedum rhodiola): 4HPAAS, 4-hydroxyphenylacetaldehyde synthase (A0A2I6B3P0; physiological direction left-to-right; experimental; PMID:29277428)

Literature: PMID:22266321, PMID:23204519
